ZNF300P1 (Homo sapiens): relations recorded in Comparative Toxicogenomics Database

ZNF300P1 is affected by S-(1,2-dichlorovinyl)-L-cysteine [PMID 35811015]; avobenzone [PMID 31016361]; benzo[a]pyrene [PMID 27901495]; fulvestrant [PMID 31601247]; lipopolysaccharide [PMID 35811015]; nickel atom [PMID 24768652]; sodium arsenite [PMID 29301061]; sodium dodecyl sulfate [PMID 31734321]; valproic acid [PMID 29154799].